Relations of Homo sapiens SPMIP8 in Comparative Toxicogenomics Database, through Pathway Commons
Gene-to-gene relations here were derived automatically, often by joining two papers through a shared chemical. They need not mean that one gene acts on the other.

SPMIP8 has its expression controlled by NOG [PMID 27188386].
SPMIP8 is affected by Arsenic [PMID 25304211]; CGP 52608 [PMID 28238834]; Resveratrol [PMID 23557933]; dorsomorphin [PMID 27188386]; entinostat [PMID 27188386]; ethylparaben [PMID 37690743]; triclosan [PMID 30510588]; valproic acid [PMID 23179753, 24383497, 24935251, 25979313, 26272509, 27188386 and 1 more].
SPMIP8 is in a complex with RORA.